SBML model, repository nick0413/Sociofisica: Complement cascade (part 1 of 6)

Publication: PMID 11213801, PMID 15476920, PMID 14698228, PMID 11044372, PMID 3052276
Annotated as: Reactome R-HSA-166658, GO:0006956

In the complement cascade, a panel of soluble molecules rapidly and effectively senses a danger or damage and triggers reactions to provide a response that discriminates among foreign intruders, cellular debris, healthy and altered host cells (Ricklin D et al. 2010). Complement proteins circulate in the blood stream in functionally inactive states. When triggered the complement cascade generates enzymatically active molecules (such as C3/C5 convertases) and biological effectors: opsonins (C3b, C3d and C4b), anaphylatoxins (C3a and C5a), and C5b, which initiates assembly of the lytic membrane attack complex (MAC). Three branches lead to complement activation: the classical, lectin and alternative pathways (Kang YH et al. 2009; Ricklin D et al. 2010). The classical pathway is initiated by C1 complex binding to immune complexes, pentraxins or other targets such as apoptotic cells leading to cleavage of C4 and C2 components and formation of the classical C3 convertase, C4bC2a. The lectin pathway is activated by binding of mannan-binding lectin (MBL) to repetitive carbohydrate residues, or by binding of ficolins to carbohydrate or acetylated groups on target surfaces. MBL and ficolins interact with MBL-associated serine proteases (MASP) leading to cleavage of C4 and C2 and formation of the classical C3 convertase, C4bC2a. The alternative pathway is spontaneously activated by the hydrolysis of the internal thioester group of C3 to give C3(H2O). Alternative pathway activation involves interaction of C3(H2O) and/or previously generated C3b with factor B, which is cleaved by factor D to generate the alternative C3 convertases C3(H2O)Bb and/or C3bBb. All three pathways merge at the proteolytic cleavage of component C3 by C3 convertases to form opsonin C3b and anaphylatoxin C3a. C3b covalently binds to glycoproteins scattered across the target cell surface. This is followed by an amplification reaction that generates additional C3 convertases and deposits more C3b at the local site. C3b can also bind to C3 convertases switching them to C5 convertases, which mediate C5 cleavage leading to MAC formation. Thus, the activation of the complement system leads to several important outcomes: opsonization of target cells to enhance phagocytosis, lysis of target cells via membrane attack complex (MAC) assembly on the cell surface, production of anaphylatoxins C3a/C5a involved in the host inflammatory response, C5a-mediated leukocyte chemotaxis, and clearance of antibody-antigen complexes. The complement system is able to distinguish between pathological and physiological challenges, i.e. the outcomes of complement activation are predetermined by the trigger and are tightly tuned by a combination of initiation events with several regulatory mechanisms. These regulatory mechanisms use soluble (e.g., C4BP, CFI and CFH) and membrane-bound regulators (e.g., CR1, CD46(MCP), CD55(DAF) and CD59) and are coordinated by complement receptors such as CR1, CR2, etc. In response to microbial infection complement activation results in flagging microorganisms with opsonins for facilitated phagocytosis, formation of MAC on cells such as Gram-negative bacteria leading to cell lysis, and release of C3a and C5a to stimulate downstream immune responses and to attract leukocytes. Most pathogens can be eliminated by these complement-mediated host responses, though some pathogenic microorganisms have developed ways of avoiding complement recognition or blocking host complement attack resulting in greater virulence (Lambris JD et al. 2008; Serruto D et al. 2010). All three complement pathways (classical, lectin and alternative) have been implicated in clearance of dying cells (Mevorach D et al. 1998; Ogden CA et al. 2001; Gullstrand B et al.2009; Kemper C et al. 2008). Altered surfaces of apoptotic cells are recognized by complement proteins leading to opsonization and subsequent phagocytosis. In contrast to pathogens, apoptotic cells are believed to induce only a limited complement activation by allowing opsonization of altered surfaces but restricting the terminal pathway of MAC formation (Gershov D et al. 2000; Braunschweig A and Jozsi M 2011). Thus, opsonization facilitates clearance of dying cells and cell debris without triggering danger signals and further inflammatory responses (Fraser DA et al. 2007, 2009; Benoit ME et al. 2012). C1q-mediated complement activation by apoptotic cells has been shown in a variety of human cells: keratinocytes, human umbilical vein endothelial cells (HUVEC), Jurkat T lymphoblastoid cells, lung adenocarcinoma cells (Korb LC and Ahearn JM 1997; Mold C and Morris CA 2001; Navratil JS et al. 2001; Nauta AJ et al. 2004). In addition to C1q the opsonization of apoptotic Jurkat T cells with MBL also facilitated clearance of these cells by both dendritic cells (DC) and macrophages (Nauta AJ et al. 2004). Also C3b, iC3b and C4b deposition on apoptotic cells as a consequence of activation of the complement cascade may promote complement-mediated phagocytosis. C1q, MBL and cleavage fragments of C3/C4 can bind to several receptors expressed on macrophages (e.g. cC1qR (calreticulin), CR1, CR3, CR4) suggesting a potential clearance mechanism through this interaction (Mevorach D et al. 1998; Ogden CA et al. 2001). Apoptosis is also associated with an altered expression of complement regulators on the surface of apoptotic cells. CD46 (MCP) bound to the plasma membrane of a healthy cell protects it from complement-mediated attack by preventing deposition of C3b and C4b, and reduced expression of CD46 on dying cells may lead to enhanced opsonization (Elward K et al. 2005). Upregulation of CD55 (DAF) and CD59 on apoptotic cell surfaces may protect damaged cells against complement mediated lysis (Pedersen ED et al. 2007; Iborra A et al. 2003; Hensel F et al. 2001). In addition, fluid-phase complement regulators such as C4BP, CFH may also inhibit lysis of apoptotic cells by limiting complement activation (Trouw LA et al 2007; Braunschweig A and Jozsi M. 2011). Complement facilitates the clearance of immune complexes (IC) from the circulation (Chevalier J and Kazatchkine MD 1989; Nielsen CH et al. 1997). Erythrocytes bear clusters of complement receptor 1 (CR1 or CD35), which serves as an immune adherence receptor for C3 and/or C4 fragments deposited on IC that are shuttled to liver and spleen, where IC are transferred and processed by tissue macrophages through an Fc receptor-mediated process. Complement proteins are always present in the blood and a small percentage spontaneously activate. Inappropriate activation leads to host cell damage, so on healthy human cells any complement activation or amplification is strictly regulated by surface-bound regulators that accelerate decay of the convertases (CR1, CD55), act as a cofactor for the factor I (CFI)-mediated degradation of C3b and C4b (CR1, CD46), or prevent the formation of MAC (CD59). Soluble regulators such as C4BP, CFH and FHL1 recognize self surface pattern-like glycosaminoglycans and further impair activation. Complement components interact with other biological systems. Upon microbial infection complement acts in cooperation with Toll-like receptors (TLRs) to amplify innate host defense. Anaphylatoxin C5a binds C5a receptor (C5aR) resulting in a synergistic enhancement of the TLR and C5aR-mediated proinflammatory cytokine response to infection. This interplay is negatively modulated by co-ligation of TLR and the second C5a receptor, C5L2, suggesting the existence of complex immunomodulatory interactions (Kohl J 2006; Hajishengallis G and Lambris JD 2010). In addition to C5aR and C5L2, complement receptor 3 (CR3) facilitates TLR2 or TLR4 signaling pathways by promoting a recruitment of their sorting adaptor TIRAP (MAL) to the receptor complex (van Bruggen R et al. 2007; Kagan JC and Medzhitov R 2006). Complement may activate platelets or facilitate biochemical and morphological changes in the endothelium potentiating coagulation and contributing to homeostasis in response to injury (Oikonomopoulou K et al. 2012). The interplay of complement and coagulation also involves cleavage of C3 and C5 convertases by coagulation proteases, generating biologically active anaphylatoxins (Amara U et al. 2010). Complement is believed to link the innate response to both humoral and cell-mediated immunity (Toapanta FR and Ross TM 2006; Mongini PK et al. 1997). The majority of published data is based on experiments using mouse as a model organism. Further characterization of the influence of complement on B or T cell activation is required for the human system, since differences between murine models and the human system are not yet fully determined. Complement is also involved in regulation of mobilization and homing of hematopoietic stem/progenitor cells (HSPCs) from bone marrow to the circulation and peripheral tissue in order to accommodate blood cell replenishment (Reca R et al. 2006). Thus, the complement syst

Compartments: extracellular region GO:0005576; plasma membrane GO:0005886; external side of plasma membrane GO:0009897

Species
- C3a, C5a [extracellular region]: symbol species_8852810; Reactome R-HSA-8852810; Reactome R-MMU-8852810; Reactome R-RNO-166828; Reactome R-CFA-8852810; Reactome R-BTA-8852810; Reactome R-SSC-8852810; Reactome R-DRE-8852810; Reactome R-XTR-166828. Derived from a Reactome DefinedSet. This is a list of alternative entities, any of which can perform the given function
- MBL2,FCN:MASPs:carbohydrate patterns [plasma membrane]: symbol species_3266540; Reactome R-HSA-3266540; CHEBI:28009; CHEBI:28640; CHEBI:28847; CHEBI:37671; CHEBI:40356; CHEBI:29108; CHEBI:28879. Derived from a Reactome DefinedSet. This is a list of alternative entities, any of which can perform the given function
- Cell surface [plasma membrane]: symbol species_983438; Reactome R-ALL-983438. Derived from a Reactome OtherEntity. Entities that we are unable or unwilling to describe in chemical detail and cannot be put in any other class. Can be used to represent complex structures in the cell that take part in a reaction but which we cannot or do not want to define molecularly, e.g. cell membrane, Holliday structure This entity is intended to represent any molecule that might be at the outer cell surface of any cell, host or microbial.
- CFH [extracellular region]: symbol species_976788; Reactome R-HSA-976788; Reactome R-MMU-976788; Reactome R-RNO-976788; Reactome R-CFA-976788; Reactome R-BTA-976788; Reactome R-BTA-976788-2; Reactome R-BTA-976788-3; Reactome R-BTA-976788-4. Derived from a Reactome EntityWithAccessionedSequence. This is a protein
- C5AR1 [plasma membrane]: symbol species_375356; Reactome R-HSA-375356; Reactome R-MMU-375356; Reactome R-RNO-375356; Reactome R-CFA-375356; Reactome R-BTA-375356; Reactome R-SSC-375356; Reactome R-DRE-375356; Reactome R-DRE-375356-2. Derived from a Reactome EntityWithAccessionedSequence. This is a protein
- C5aT [extracellular region]: symbol species_8852711; Reactome R-HSA-8852711; Reactome R-MMU-8852711; Reactome R-CFA-8852711; Reactome R-BTA-8852711; Reactome R-SSC-8852711; Reactome R-DRE-8852711; Reactome R-GGA-8852711; Reactome R-DME-8852711. Derived from a Reactome EntityWithAccessionedSequence. This is a protein
- C3AR1 [plasma membrane]: symbol species_444727; Reactome R-HSA-444727; Reactome R-MMU-444727; Reactome R-RNO-444727; Reactome R-CFA-444727; Reactome R-BTA-444727; Reactome R-DRE-444727; Reactome R-XTR-444727; Reactome R-GGA-444727. Derived from a Reactome EntityWithAccessionedSequence. This is a protein
- FCN2 ligands [plasma membrane]: symbol species_2855063; Reactome R-ALL-2855063; CHEBI:28009; CHEBI:28640; CHEBI:40356; CHEBI:37671. Derived from a Reactome DefinedSet. This is a list of alternative entities, any of which can perform the given function
- Cell surface:C4b:C2a [plasma membrane]: symbol species_166784; Reactome R-HSA-166784; Reactome R-MMU-166784; Reactome R-RNO-166784; Reactome R-CFA-166784; Reactome R-BTA-166784; Reactome R-SSC-166784; Reactome R-DRE-166784; Reactome R-XTR-166784. Derived from a Reactome Complex. Here is Reactomes nested structure for this complex: (P06681, 3xP0C0L5, 3xP0C0L4). Reactome uses a nested structure for complexes, which cannot be fully represented in SBML Level 3 Version 1 core
- C2b [extracellular region]: symbol species_166781; Reactome R-HSA-166781; Reactome R-MMU-166781; Reactome R-RNO-166781; Reactome R-CFA-166781; Reactome R-BTA-166781; Reactome R-SSC-166781; Reactome R-DRE-166781; Reactome R-DRE-166781-2. Derived from a Reactome EntityWithAccessionedSequence. This is a protein
- C4 binding protein:protein S [plasma membrane]: symbol species_981655; Reactome R-HSA-981655. Derived from a Reactome Complex. Here is Reactomes nested structure for this complex: (7xP04003, P20851, P07225). Reactome uses a nested structure for complexes, which cannot be fully represented in SBML Level 3 Version 1 core
- C4c [extracellular region]: symbol species_981715; Reactome R-HSA-981715; Reactome R-MMU-981502; Reactome R-RNO-981502; Reactome R-CFA-981502; Reactome R-BTA-981715; Reactome R-SSC-981502; Reactome R-DRE-981715; Reactome R-XTR-981502. Derived from a Reactome DefinedSet. This is a list of alternative entities, any of which can perform the given function
- CD59 [plasma membrane]: symbol species_2530458; Reactome R-HSA-2530458; Reactome R-MMU-2530458; Reactome R-RNO-2530458; Reactome R-CFA-2530458; Reactome R-BTA-2530458; Reactome R-SSC-2530458; Reactome R-DRE-2530458; Reactome R-XTR-2530458. Derived from a Reactome EntityWithAccessionedSequence. This is a protein
- Antigen:IgG:C1Q:2xActivated C1R:SERPING1:2xActivated C1S:SERPING1 [extracellular region]: symbol species_8959915; Reactome R-HSA-8959915; Reactome R-MMU-8959915; Reactome R-RNO-8959915; Reactome R-CFA-8959915; Reactome R-BTA-8959915; Reactome R-SSC-8959915; Reactome R-DRE-8959915; Reactome R-XTR-8959915. Derived from a Reactome Complex. Here is Reactomes nested structure for this complex: (2xA0A0C4DH73, 2xP04433, 2xP06312, 2xP01860, 2xP01742, 2xQ5NV83, 2xA0M8Q6, 2xP01780, 2xP01593, 2xP01768, 2xP01717, 2xQ5NV84, 2xP01861, 2xA2KUC3, 2xP01714, 4xP23083, 2xQ5NV61, 2xP01817, 2xP01772, 2xA0A075B6P5, 2xA2NXD2, 2xP04211, 2xP0CF74, 2xP01767, 6xP02747, 2xP01602, 6xP02746, 2xQ5NV79, 4xP09871, 2xQ5NV86, 2xP01611, 2xQ5NV92, 2xP06310, 2xQ5NV69, 2xP04432, 2xP01743, 2xQ5NV87, 2xQ5NV66, 2xP01709, 2xQ5NV89, 2xP01599, 2xP01721, 2xA0A075B6S6, 2xA2NJV5, 2xP01859, 2xP01762, 2xP01824, 2xP01615, 2xP01614, 2xP01834, 2
- C3d, C3dg, iC3b [plasma membrane]: symbol species_8852897; Reactome R-HSA-8852897; Reactome R-MMU-8852897; Reactome R-RNO-8852897; Reactome R-CFA-8852897; Reactome R-BTA-8852897; Reactome R-SSC-8852897; Reactome R-DRE-8852897; Reactome R-XTR-8852897. Derived from a Reactome DefinedSet. This is a list of alternative entities, any of which can perform the given function
- Cell surface:C3b [plasma membrane]: symbol species_981542; Reactome R-HSA-981542; Reactome R-MMU-981542; Reactome R-RNO-981542; Reactome R-CFA-981542; Reactome R-BTA-981542; Reactome R-SSC-981542; Reactome R-DRE-981542; Reactome R-XTR-981542. Derived from a Reactome Complex. Here is Reactomes nested structure for this complex: (2xP01024). Reactome uses a nested structure for complexes, which cannot be fully represented in SBML Level 3 Version 1 core
- C4b-binding protein:Factor I [plasma membrane]: symbol species_981633; Reactome R-HSA-981633; Reactome R-MMU-981633; Reactome R-RNO-981633; Reactome R-CFA-981633; Reactome R-BTA-981633; Reactome R-SSC-981633; Reactome R-DRE-981633; Reactome R-XTR-981633. Derived from a Reactome Complex. Here is Reactomes nested structure for this complex: (7xP04003, P20851, 21xP0C0L5, 2xP05156, 21xP0C0L4). Reactome uses a nested structure for complexes, which cannot be fully represented in SBML Level 3 Version 1 core
- FCN3 ligands:FCN3 multimer:MASP1 dimer:MASP2 dimer:4xCa2+ [plasma membrane]: symbol species_2855093; Reactome R-HSA-2855093; CHEBI:28009; CHEBI:28847; CHEBI:29108; Reactome R-XTR-2855093; Reactome R-GGA-2855093. Derived from a Reactome Complex. Here is Reactomes nested structure for this complex: (28009, 18xO75636, 2xO00187, 28847, 2xP48740, 4x29108). Reactome uses a nested structure for complexes, which cannot be fully represented in SBML Level 3 Version 1 core
- C5AR2:C5AR2 ligands [plasma membrane]: symbol species_964812; Reactome R-HSA-964812; Reactome R-MMU-964812; Reactome R-CFA-964812; Reactome R-BTA-964812; Reactome R-SSC-964812; Reactome R-DRE-964812; Reactome R-XTR-964812; Reactome R-GGA-964812. Derived from a Reactome Complex. Here is Reactomes nested structure for this complex: (2xP01024, Q9P296, 2xP01031). Reactome uses a nested structure for complexes, which cannot be fully represented in SBML Level 3 Version 1 core
- C2a [extracellular region]: symbol species_166780; Reactome R-HSA-166780; Reactome R-MMU-166780; Reactome R-RNO-166780; Reactome R-CFA-166780; Reactome R-BTA-166780; Reactome R-SSC-166780; Reactome R-DRE-166780; Reactome R-DRE-166780-2. Derived from a Reactome EntityWithAccessionedSequence. This is a protein
- C4b-binding protein [plasma membrane]: symbol species_981649; Reactome R-HSA-981649; Reactome R-MMU-981649; Reactome R-RNO-981649; Reactome R-CFA-981649; Reactome R-BTA-981649; Reactome R-SSC-981649; Reactome R-DRE-981649; Reactome R-XTR-981649. Derived from a Reactome Complex. Here is Reactomes nested structure for this complex: (7xP04003, P20851). Reactome uses a nested structure for complexes, which cannot be fully represented in SBML Level 3 Version 1 core
- CFI:CFH,FHR3:C3b [plasma membrane]: symbol species_977365; Reactome R-HSA-977365; Reactome R-MMU-977365; Reactome R-RNO-977365; Reactome R-CFA-977365; Reactome R-BTA-977365; Reactome R-SSC-977365; Reactome R-DRE-977365; Reactome R-XTR-977365. Derived from a Reactome Complex. Here is Reactomes nested structure for this complex: (2xP01024, Q02985, 2xP05156, P08603). Reactome uses a nested structure for complexes, which cannot be fully represented in SBML Level 3 Version 1 core
- C4b with hydrolysed thioester [extracellular region]: symbol species_2855046; Reactome R-HSA-2855046; Reactome R-MMU-2855050; Reactome R-RNO-2855050; Reactome R-CFA-2855050; Reactome R-BTA-2855046; Reactome R-SSC-2855050; Reactome R-DRE-2855046; Reactome R-XTR-2855050. Derived from a Reactome DefinedSet. This is a list of alternative entities, any of which can perform the given function
- Cell surface:C3b:CFHR dimers [plasma membrane]: symbol species_8851427; Reactome R-HSA-8851427; Reactome R-MMU-8851427; Reactome R-RNO-8851427; Reactome R-CFA-8851427; Reactome R-BTA-8851427; Reactome R-SSC-8851427; Reactome R-DRE-8851427; Reactome R-XTR-8851427. Derived from a Reactome Complex. Here is Reactomes nested structure for this complex: (2xP01024, 2xP36980, 2xQ02985, 2xQ92496, 2xQ03591, 2xQ9BXR6). Reactome uses a nested structure for complexes, which cannot be fully represented in SBML Level 3 Version 1 core
- CL-LK:MASP1 dimer:MASP2 dimer:Bacterial mannose surface pattern:4xCa2+ [plasma membrane]: symbol species_8852493; Reactome R-HSA-8852493; CHEBI:29108; Reactome R-MMU-8852493; Reactome R-RNO-8852493; Reactome R-CFA-8852493; Reactome R-BTA-8852493; Reactome R-SSC-8852493; Reactome R-DRE-8852493. Derived from a Reactome Complex. Here is Reactomes nested structure for this complex: (Q9Y6Z7, 2xO00187, 2xP48740, 2xQ9BWP8, 4x29108). Reactome uses a nested structure for complexes, which cannot be fully represented in SBML Level 3 Version 1 core
- CFHR dimers [extracellular region]: symbol species_8851439; Reactome R-HSA-8851439; Reactome R-MMU-8851431; Reactome R-RNO-8851439; Reactome R-CFA-8851439; Reactome R-BTA-8851439; Reactome R-SSC-8851439; Reactome R-DRE-8851439; Reactome R-XTR-8851439. Derived from a Reactome CandidateSet. A list of entities, one or more of which might perform the given function
- C5b:C6:C7 [extracellular region]: symbol species_173708; Reactome R-HSA-173708; Reactome R-MMU-173708; Reactome R-RNO-173708; Reactome R-CFA-173708; Reactome R-BTA-173708; Reactome R-SSC-173708; Reactome R-DRE-173708; Reactome R-XTR-173708. Derived from a Reactome Complex. Here is Reactomes nested structure for this complex: (2xP01031, P10643, P13671). Reactome uses a nested structure for complexes, which cannot be fully represented in SBML Level 3 Version 1 core
- Complement factor D [extracellular region]: symbol species_2975824; Reactome R-HSA-2975824; Reactome R-MMU-2975824; Reactome R-BTA-2975824; Reactome R-SSC-2975824; Reactome R-DRE-51919; Reactome R-XTR-2975824. Derived from a Reactome CandidateSet. A list of entities, one or more of which might perform the given function This CandidateSet contains sequences identified by William Pearson's analysis of Reactome catalyst entities. Catalyst entity sequences were used to identify analagous sequences that shared overall homology and active site homology. Sequences in this Candidate set were identified in an April 24, 2012 analysis.
- VTN [extracellular region]: symbol species_215971; Reactome R-HSA-215971; Reactome R-MMU-215971; Reactome R-RNO-215971; Reactome R-CFA-215971; Reactome R-BTA-215971; Reactome R-SSC-215971; Reactome R-DRE-215971; Reactome R-XTR-215971. Derived from a Reactome EntityWithAccessionedSequence. This is a protein
- Cell surface:C3b:Bb:Properdin [plasma membrane]: symbol species_173752; Reactome R-HSA-173752; Reactome R-MMU-173752; Reactome R-CFA-173752; Reactome R-BTA-173752; Reactome R-SSC-173752; Reactome R-DRE-173752; Reactome R-XTR-173752. Derived from a Reactome Complex. Here is Reactomes nested structure for this complex: (2xP01024, P27918, P00751). Reactome uses a nested structure for complexes, which cannot be fully represented in SBML Level 3 Version 1 core
- Antigen:IgG [plasma membrane]: symbol species_173552; Reactome R-HSA-173552; Reactome R-MMU-173552; Reactome R-RNO-173552; Reactome R-CFA-173552; Reactome R-BTA-173552; Reactome R-SSC-173552; Reactome R-DRE-173552; Reactome R-XTR-173552. Derived from a Reactome Complex. Here is Reactomes nested structure for this complex: (2xA0A0C4DH73, 2xP04433, 2xP06312, 2xP01860, 2xP01742, 2xQ5NV83, 2xA0M8Q6, 2xP01780, 2xP01593, 2xP01768, 2xP01717, 2xQ5NV84, 2xP01861, 2xA2KUC3, 2xP01714, 4xP23083, 2xQ5NV61, 2xP01817, 2xP01772, 2xA0A075B6P5, 2xA2NXD2, 2xP04211, 2xP0CF74, 2xP01767, 2xP01602, 2xQ5NV79, 2xQ5NV86, 2xP01611, 2xQ5NV92, 2xP06310, 2xQ5NV69, 2xP04432, 2xP01743, 2xQ5NV87, 2xQ5NV66, 2xP01709, 2xQ5NV89, 2xP01599, 2xP01721, 2xA0A075B6S6, 2xA2NJV5, 2xP01859, 2xP01762, 2xP01824, 2xP01615, 2xP01614, 2xP01834, 2xP06315, 2xP01594, 2xP01782, 2
- CFI:CFH:C3b [extracellular region]: symbol species_976770; Reactome R-HSA-976770; Reactome R-MMU-976770; Reactome R-RNO-976770; Reactome R-CFA-976770; Reactome R-BTA-976770; Reactome R-SSC-976770; Reactome R-DRE-976770; Reactome R-XTR-976770. Derived from a Reactome Complex. Here is Reactomes nested structure for this complex: (2xP01024, 2xP05156, P08603). Reactome uses a nested structure for complexes, which cannot be fully represented in SBML Level 3 Version 1 core
- C2 [extracellular region]: symbol species_166778; Reactome R-HSA-166778; Reactome R-MMU-166778; Reactome R-RNO-166778; Reactome R-CFA-166778; Reactome R-BTA-166778; Reactome R-SSC-166778; Reactome R-DRE-166778; Reactome R-DRE-166778-2. Derived from a Reactome EntityWithAccessionedSequence. This is a protein
- C5 [extracellular region]: symbol species_173676; Reactome R-HSA-173676; Reactome R-MMU-173676; Reactome R-CFA-173676; Reactome R-BTA-173676; Reactome R-SSC-173676; Reactome R-DRE-173676; Reactome R-XTR-173676; Reactome R-GGA-173676. Derived from a Reactome Complex. Here is Reactomes nested structure for this complex: (2xP01031). Reactome uses a nested structure for complexes, which cannot be fully represented in SBML Level 3 Version 1 core
- C5bT [extracellular region]: symbol species_8852717; Reactome R-HSA-8852717; Reactome R-MMU-8852717; Reactome R-CFA-8852717; Reactome R-BTA-8852717; Reactome R-SSC-8852717; Reactome R-DRE-8852717; Reactome R-GGA-8852717; Reactome R-DME-8852717. Derived from a Reactome Complex. Here is Reactomes nested structure for this complex: (2xP01031). Reactome uses a nested structure for complexes, which cannot be fully represented in SBML Level 3 Version 1 core
- C3(H2O):Bb [extracellular region]: symbol species_182451; Reactome R-HSA-182451; Reactome R-MMU-182451; Reactome R-CFA-182451; Reactome R-BTA-182451; Reactome R-SSC-182451; Reactome R-DRE-182451; Reactome R-XTR-182451. Derived from a Reactome Complex. Here is Reactomes nested structure for this complex: (2xP01024, P00751). Reactome uses a nested structure for complexes, which cannot be fully represented in SBML Level 3 Version 1 core
- C4 binding protein:C4bC2a [plasma membrane]: symbol species_981663; Reactome R-HSA-981663; Reactome R-MMU-981663; Reactome R-RNO-981663; Reactome R-CFA-981663; Reactome R-BTA-981663; Reactome R-SSC-981663; Reactome R-DRE-981663; Reactome R-XTR-981663. Derived from a Reactome Complex. Here is Reactomes nested structure for this complex: (7xP06681, 7xP04003, P20851, 21xP0C0L5, 21xP0C0L4). Reactome uses a nested structure for complexes, which cannot be fully represented in SBML Level 3 Version 1 core
- Bacterial mannose surface pattern [plasma membrane]: symbol species_166718; Reactome R-ALL-166718. Derived from a Reactome OtherEntity. Entities that we are unable or unwilling to describe in chemical detail and cannot be put in any other class. Can be used to represent complex structures in the cell that take part in a reaction but which we cannot or do not want to define molecularly, e.g. cell membrane, Holliday structure
- C4-binding protein:C4b [plasma membrane]: symbol species_981642; Reactome R-HSA-981642; Reactome R-MMU-981642; Reactome R-RNO-981642; Reactome R-CFA-981642; Reactome R-BTA-981642; Reactome R-SSC-981642; Reactome R-DRE-981642; Reactome R-XTR-981642. Derived from a Reactome Complex. Here is Reactomes nested structure for this complex: (7xP04003, P20851, 21xP0C0L5, 21xP0C0L4). Reactome uses a nested structure for complexes, which cannot be fully represented in SBML Level 3 Version 1 core
- C5AR2 [plasma membrane]: symbol species_964798; Reactome R-HSA-964798; Reactome R-MMU-964798; Reactome R-CFA-964798; Reactome R-BTA-964798; Reactome R-SSC-964798; Reactome R-DRE-964798; Reactome R-DRE-964798-2; Reactome R-DRE-964798-3. Derived from a Reactome EntityWithAccessionedSequence. This is a protein
- FCN3 oligomer:MASP1 dimer:MASP2-1 dimer [extracellular region]: symbol species_2855122; Reactome R-HSA-2855122; Reactome R-XTR-2855122; Reactome R-GGA-2855122. Derived from a Reactome Complex. Here is Reactomes nested structure for this complex: (18xO75636, 2xO00187, 2xP48740). Reactome uses a nested structure for complexes, which cannot be fully represented in SBML Level 3 Version 1 core
- CD59:C5b-C9 [plasma membrane]: symbol species_2530426; Reactome R-HSA-2530426; Reactome R-MMU-2530426; Reactome R-RNO-2530426; Reactome R-CFA-2530426; Reactome R-BTA-2530426; Reactome R-SSC-2530426; Reactome R-DRE-2530426; Reactome R-XTR-2530426. Derived from a Reactome Complex. Here is Reactomes nested structure for this complex: (P13987, P07358, P02748, P07357, P07360, 2xP01031, P10643, P13671). Reactome uses a nested structure for complexes, which cannot be fully represented in SBML Level 3 Version 1 core
- Activated C1R:SERPING1 [extracellular region]: symbol species_8959919; Reactome R-HSA-8959919; Reactome R-MMU-8959919; Reactome R-RNO-8959919; Reactome R-CFA-8959919; Reactome R-BTA-8959919; Reactome R-SSC-8959919; Reactome R-DRE-8959919; Reactome R-XTR-8959919. Derived from a Reactome Complex. Here is Reactomes nested structure for this complex: (P05155, 2xP00736). Reactome uses a nested structure for complexes, which cannot be fully represented in SBML Level 3 Version 1 core
- CR1:C4b [plasma membrane]: symbol species_981675; Reactome R-HSA-981675; Reactome R-MMU-981675; Reactome R-RNO-981675; Reactome R-CFA-981675; Reactome R-SSC-981675; Reactome R-DRE-981675; Reactome R-XTR-981675; Reactome R-GGA-981675. Derived from a Reactome Complex. Here is Reactomes nested structure for this complex: (3xP0C0L5, 3xP0C0L4, P17927). Reactome uses a nested structure for complexes, which cannot be fully represented in SBML Level 3 Version 1 core